MNXR180862: 1-acylglycerophosphoethanolamine O-acyltransferase (18:0/18:3(5Z,12Z,15Z))

Reaction: Pinolenyl-coa + L-2-Lysophosphatidylethanolamine = Phosphatidylethanolamine (18:0/18:3(5Z,9Z,12Z)) + CoA
Not balanced or not checked.

The same reaction in each source database:
- ModelSEED rxn35144 (1-acylglycerophosphoethanolamine O-acyltransferase (18:0/18:3(5Z,12Z,15Z)); R_1AGPEAT1801835Z9Z12Z): L-2-Lysophosphatidylethanolamine + pinolenyl-coa = CoA + phosphatidylethanolamine (18:0/18:3(5Z,9Z,12Z))
